HTATSF1: pathway-derived functional interactions
Reactome functional interaction network. Organism: Homo sapiens.

HTATSF1 acts on [catalysis, same complex, shared input] CCAR1, CDC40, CHERP, DDX42, DDX46, DHX15, DNAJC8, PHF5A, PPP1R8, PUF60, RBM17, RBM5, SF3A1, SF3A2, SF3A3, SF3B1, SF3B2, SF3B3, SF3B4, SF3B5, SF3B6, SMNDC1, SNRPA1, SNRPB2, SNRPN, TCERG1, U2SURP.
HTATSF1 acts on and is acted on by [catalysis, same complex, shared input] SNRPB, SNRPD1, SNRPD2, SNRPD3, SNRPE, SNRPF, SNRPG.
HTATSF1 is functionally linked, without direction, to [same complex, shared input] DDX5, DHX9, FUS, GTF2F1, GTF2F2, HNRNPA1, HNRNPA2B1, HNRNPA3, HNRNPC, HNRNPD, HNRNPF, HNRNPH1, HNRNPH2, HNRNPK, HNRNPL, HNRNPM, HNRNPR, HNRNPU, LUC7L3, NCBP1, NCBP2, PCBP1, PCBP2, POLR2A, POLR2B, POLR2C, POLR2D, POLR2E, POLR2F, POLR2G, POLR2H, POLR2I, POLR2J, POLR2K, POLR2L, PRPF40A, PTBP1, RBM10, RBM25, RBM39, RBM7, RBMX, SF1, SNRNP70, SNRPA, SNRPC, SRRM2, SRRT, SRSF1, SRSF10, SRSF11, SRSF12, SRSF2, SRSF3, SRSF4, SRSF5, SRSF6, SRSF7, SRSF8, SRSF9, SUGP1, TRA2B, U2AF1, U2AF1L4, U2AF2, YBX1.
HTATSF1 is functionally linked, without direction, to [shared input] ALYREF, DDX23, DDX39B, EFTUD2, IK, LSM2, LSM3, LSM4, LSM5, LSM6, LSM7, LSM8, MTREX, PPIH, PRP4K, PRPF3, PRPF31, PRPF4, PRPF6, PRPF8, RBM42, SART1, SMU1, SNRNP200, SNRNP27, SNRNP40, SNU13, SRRM1, TXNL4A, USP39.